siah2l (ZFIN:ZDB-GENE-030922-1)
GO-CAM causal activity model. Organism: Danio rerio.

Annotated activities:
- siah2l acts causally upstream of or within regulation of cell cycle G2/M phase transition [PMID 15055544]